Tetrahydrofolates
organism not stated, Comparative Toxicogenomics Database, MeSH D013763

Interactions in context:
- FTCD protein results in decreased abundance of Tetrahydrofolates (PMID 1574172)
